Relations of Homo sapiens coproporphyrinogen I in Recon X, through Pathway Commons
Pathway Commons derived these pairs by rule from the database's reactions. Any PMIDs belong to those reactions, and may not test the pair.

coproporphyrinogen I is produced from coproporphyrin I [PMID 11281297]; uroporphyrinogen I [PMID 17360334].
coproporphyrinogen I is used to produce coproporphyrin I [PMID 11281297]; uroporphyrinogen I [PMID 17360334].
coproporphyrinogen I reacts with carbon dioxide [PMID 17360334].